Protons
Homo sapiens, Comparative Toxicogenomics Database, MeSH D011522

Protons results in increased activity of protein:
- RHOA (PMID 30616622)

Interactions in context:
- Elacridar inhibits the reaction [Protons promotes the reaction [ABCG2 protein results in increased export of Resveratrol]] (PMID 17032904)
- Protons promotes the reaction [ABCG2 protein results in decreased susceptibility to Mitoxantrone] (PMID 17032904)
- Protons promotes the reaction [ABCG2 protein results in increased export of 7-hydroxymethotrexate] (PMID 17032904)
- Protons promotes the reaction [ABCG2 protein results in increased export of and results in decreased susceptibility to Methotrexate] (PMID 17032904)
- Protons promotes the reaction [ABCG2 protein results in increased export of methotrexate-alpha glutamate] (PMID 17032904)
- Protons promotes the reaction [ABCG2 protein results in increased export of Resveratrol] (PMID 17032904)
- Protons promotes the reaction [ABCG2 protein results in increased transport of Folic Acid] (PMID 17032904)
- Protons promotes the reaction [ABCG2 protein results in increased transport of Topotecan] (PMID 17032904)
- Protons affects the reaction [Diphenhydramine results in decreased activity of BCHE protein] (PMID 236606)
- Protons affects the reaction [Tripelennamine results in decreased activity of BCHE protein] (PMID 236606)
- Protons inhibits the reaction [[CYP3A4 protein co-treated with NADP] results in increased oxidation of ellipticine] (PMID 30914192)
- Protons inhibits the reaction [[[CYP3A4 protein co-treated with NADP] results in increased oxidation of ellipticine] which results in increased chemical synthesis of 12-hydroxyellipticine] (PMID 30914192)
- Protons inhibits the reaction [[[CYP3A4 protein co-treated with NADP] results in increased oxidation of ellipticine] which results in increased chemical synthesis of 13-hydroxyellipticine] (PMID 30914192)
- Protons inhibits the reaction [[[CYP3A4 protein co-treated with NADP] results in increased oxidation of ellipticine] which results in increased chemical synthesis of 9-hydroxyellipticine] (PMID 30914192)
- LAT2 protein results in decreased abundance of Protons (PMID 32587277)
- Protons promotes the reaction [SLC16A1 protein results in increased uptake of Lactic Acid] (PMID 15804185)
- Protons inhibits the reaction [SLC47A1 protein results in increased uptake of 1-Methyl-4-phenylpyridinium] (PMID 22419765)
- Protons inhibits the reaction [SLC47A2 protein results in increased uptake of 1-Methyl-4-phenylpyridinium] (PMID 22419765)
- SLC9A1 protein affects the transport of Protons (PMID 12562776, 17943310)
- SLC9A2 protein affects the transport of Protons (PMID 17943310)
- SLC9A4 protein affects the transport of Protons (PMID 17943310)
- SLC9A7 protein affects the transport of [Potassium co-treated with Protons] (PMID 11279194)
- SLC9A7 protein affects the transport of [Sodium co-treated with Protons] (PMID 11279194)
- SLC9A7 protein results in increased export of Protons (PMID 11279194)
- 3-(4-t-butylphenyl)-N-(2,3-dihydrobenzo(b)(1,4)dioxin-6-yl)acrylamide inhibits the reaction [Protons promotes the reaction [TRPV1 protein results in increased uptake of Calcium]] (PMID 15615864)
- 3-(4-t-butylphenyl)-N-(2,3-dihydrobenzo(b)(1,4)dioxin-6-yl)acrylamide inhibits the reaction [Protons results in increased activity of TRPV1 protein] (PMID 15615864)
- Adenosine Triphosphate inhibits the reaction [UCP2 protein results in increased transport of Protons] (PMID 12734183)
- UCP2 protein results in increased transport of Protons (PMID 12734183)
- Adenosine Triphosphate inhibits the reaction [UCP3 protein results in increased transport of Protons] (PMID 12734183)
- UCP3 protein results in increased transport of Protons (PMID 12734183)

Effects on cell and tissue processes:
- [Tretinoin co-treated with Protons] results in increased apoptotic process, in HL-60 Cells (PMID 9448740)
- Protons results in increased benzoate transport, in Caco-2 Cells (PMID 8140053)
- [Protons results in increased benzoate transport] which results in increased transepithelial transport, in Caco-2 Cells (PMID 8140053)
- [Protons results in increased benzoate transport] which results in increased uptake of Benzoic Acid, in Caco-2 Cells (PMID 8140053)
- [Protons results in increased cellular response to acidic pH] which results in increased cAMP biosynthetic process, in Blood, Monocytes (PMID 30616622)
- Protons results in increased cellular response to acidic pH, in Blood, Monocytes (PMID 30616622)
- [Protons results in increased cellular response to acidic pH] which results in increased activity of RHOA protein, in Blood, Monocytes (PMID 30616622)
- Protons inhibits the reaction [[CYP3A4 protein co-treated with NADP] results in increased DNA modification], in Cells, Cultured, Microsomes (PMID 30914192)
- Protons inhibits the reaction [[[CYP3A4 protein co-treated with NADP] results in increased DNA modification] promotes the reaction [13-hydroxyellipticine binds to Deoxyguanosine]], in Cells, Cultured, Microsomes (PMID 30914192)
- [Aerosols results in decreased establishment or maintenance of transmembrane electrochemical gradient] which results in increased transport of Protons, in Bronchi, Epithelial Cells, Cell Line, Transformed, Mitochondria (PMID 32783911)
- [Flavoring Agents results in decreased establishment or maintenance of transmembrane electrochemical gradient] which results in increased transport of Protons, in Bronchi, Epithelial Cells, Cell Line, Transformed, Mitochondria (PMID 32783911)
- [Menthol results in decreased establishment or maintenance of transmembrane electrochemical gradient] which results in increased transport of Protons, in Bronchi, Epithelial Cells, Cell Line, Transformed, Mitochondria (PMID 32783911)
- Protons results in decreased transepithelial transport, in Caco-2 Cells (PMID 10751037)
- [Protons results in decreased transepithelial transport] which results in decreased transport of Atorvastatin, in Caco-2 Cells (PMID 10751037)
